Functional roles, each with the reactions it catalyses.

Ribulose bisphosphate carboxylase large chain (EC 4.1.1.39)
  H2O + CO2 + D-Ribulose 1,5-bisphosphate <=> 2 H+ + 2 3-Phosphoglycerate (rxn00018)
Ribulose bisphosphate carboxylase small chain (EC 4.1.1.39)
  H2O + CO2 + D-Ribulose 1,5-bisphosphate <=> 2 H+ + 2 3-Phosphoglycerate (rxn00018)
Carbonic anhydrase (EC 4.2.1.1)
  H+ + H2CO3 <=> H2O + CO2 (rxn00102)
NADH dehydrogenase (EC 1.6.99.3)
  NADH + H+ + Menaquinone 8 <=> NAD + Menaquinol 8 (rxn08971)
  NADH + H+ + Ubiquinone-8 => NAD + Ubiquinol-8 (rxn08975)
  NADH + H+ + 2-Demethylmenaquinone 8 <=> NAD + 2-Demethylmenaquinol 8 (rxn08976)

These steps belong to the SEED subsystem Carboxysome.
Class: Carbohydrates > CO2 fixation